Pathway figure: The kynurenine pathway of tryptophan degradation in mammalian cells
Paper: OF MICE, RATS AND MEN: REVISITING THE QUINOLINIC ACID HYPOTHESIS OF HUNTINGTON’S DISEASE. R. Schwarcz, et al. Prog Neurobiol. ;90(2):230-245. PMC2829333, F5
Automatic matches of the figure's words to Homo sapiens gene names (unchecked): TDO2, QPRT, KYAT1, KMO, TSTD1, IDO1
